L-threonine biosynthesis in Clostridium botulinum (strain ATCC 19397 / Type A)

Class: Amino-acid biosynthesis

Sub-pathway: L-threonine from L-aspartate
Step 4 of 5: Homoserine kinase, gene thrB (CLB_1656), UniProt A7FUE5, EC 2.7.1.39
  L-homoserine + ATP = O-phospho-L-homoserine + ADP + H(+) [RHEA:13985]
  Location: Cytoplasm
  Function: Catalyzes the ATP-dependent phosphorylation of L-homoserine to L-homoserine phosphate.
  Evidence for the pathway: by sequence model
